CDP-diacylglycerol biosynthesis in Salmonella heidelberg (strain SL476)

Class: Phospholipid metabolism

Sub-pathway: CDP-diacylglycerol from sn-glycerol 3-phosphate
Step 1 of 3: Glycerol-3-phosphate acyltransferase, gene plsB (SeHA_C4577), UniProt B4TDL8, EC 2.3.1.15
  sn-glycerol 3-phosphate + an acyl-CoA = a 1-acyl-sn-glycero-3-phosphate + CoA [RHEA:15325]
  Location: Cell inner membrane; Peripheral membrane protein; Cytoplasmic side
  Evidence for the pathway: by sequence model
